Curated chemical-gene interactions, Comparative Toxicogenomics Database
Organism: Sturnus vulgaris

The compound results in decreased activity of protein:
- BCHE (PMID 10871426)

Compound: Tetraisopropylpyrophosphamide (MeSH D013770)
